CEND1 (cell cycle exit and neuronal differentiation 1)
Signalling relations curated in SPIKE. Organism: Homo sapiens.

- Interacts with: UBQLN4 (Y2H) [PMID 16713569, 17145710]